A biosynthetic gene cluster
Organism: Streptomyces fungicidicus (NCBI taxon 68203)
Biosynthetic class: NRPS
Locus: DQ403252.1, positions 31147-114619. Evidence linking the locus to the compound: Knock-out studies [doi:10.1099/mic.0.29043-0]
Annotation: completeness unknown, quality questionable.

References: doi:10.1099/mic.0.29043-0

This cluster makes Enduracidin A, Enduracidin B (MIBiG BGC0003298).

Compounds
- Enduracidin A: C107H138Cl2N26O31, 2366.9555 Da; SMILES C[C@@H]1[C@@H](C(=O)N[C@@H](C(=O)N[C@@H](C(=O)N[C@@H](C(=O)N[C@H](C(=O)N[C@@H](C(=O)N[C@H](C(=O)N[C@H](C(=O)N[C@@H](C(=O)N[C@H](C(=O)N[C@H](C(=O)N[C@H](C(=O)NCC(=O)N[C@H](C(=O)N[C@@H](C(=O)N[C@H](C(=O)O1)C2=CC=C(C=C2)O)C)C[C@@H]3CN=C(N3)N)C4=CC(=C(C(=C4)Cl)O)Cl)CO)C5=CC=C(C=C5)O)C[C@@H]6CN=C(N6)N)CCCNC(=O)N)[C@H](C)O)C7=CC=C(C=C7)O)C8=CC=C(C=C8)O)[C@@H](C)O)CCCN)C9=CC=C(C=C9)O)NC(=O)[C@H](CC(=O)O)NC(=O)/C=C\C=C\CCCCC(C)C; structure evidence: Other (Comparison to commercial standards) [doi:10.1099/mic.0.29043-0]
- Enduracidin B: C108H140Cl2N26O31, 2369.3288 Da; SMILES CC(CCCC/C=C/C=C\C(N[C@H](C(N[C@H]1[C@@H](C)OC([C@H](C2=CC=C(O)C=C2)NC([C@@H](C)NC([C@H](C[C@@H]3CN=C(N)N3)NC(CNC([C@H](C4=CC(Cl)=C(O)C(Cl)=C4)NC([C@H](CO)NC([C@H](C5=CC=C(O)C=C5)NC([C@@H](C[C@@H]6CN=C(N)N6)NC([C@H](CCCNC(N)=O)NC([C@H]([C@@H](O)C)NC([C@@H](C7=CC=C(O)C=C7)NC([C@H](C8=CC=C(O)C=C8)NC([C@@H]([C@H](O)C)NC([C@@H](CCCN)NC([C@@H](C9=CC=C(O)C=C9)NC1=O)=O)=O)=O)=O)=O)=O)=O)=O)=O)=O)=O)=O)=O)=O)=O)=O)CC(O)=O)=O)CC; structure evidence: Other (Comparison to commercial standards) [doi:10.1099/mic.0.29043-0]